# Deleted entry
EC 3.2.1.16
Class: Hydrolases > Glycosylases > Glycosidases, i.e. enzymes that hydrolyse O- and S-glycosyl compounds

Comment:
Deleted entry: alginase

History:
EC 3.2.1.16 created 1961, deleted 1972
